glutamate dehydrogenase (EC 1.4.1.2): catalytic mechanism

Glutamate dehydrogenases catalyse the reversible oxidative deamination of L-glutamate, with NAD(P)H as cofactor. Glutamatc dehydrogcnases arc widely distributed throughout the cukaryotic, cubacterial and arc-haebaoterial kingdoms and these enzymes form a major link between protein and carbohydrate metabolism.
Reference protein: NAD-specific glutamate dehydrogenase, gdh (P24295) of Clostridium symbiosum (Bacteroides symbiosus)
Reaction: L-glutamate(1-) (CHEBI:29985) + water (CHEBI:15377) + NAD(1-) (CHEBI:57540) => 2-oxoglutarate(2-) (CHEBI:16810) + hydron (CHEBI:15378) + NADH(2-) (CHEBI:57945) + ammonium (CHEBI:28938)

Catalytic residues:
- Lys126 (Lys125 in PDB 1hrd chain A, CATH 3.40.50.10860): electrostatic stabiliser, proton acceptor, proton donor
- Asp166 (Asp165 in PDB 1hrd chain A, CATH 3.40.50.10860): proton acceptor, proton donor

Mechanism proposal 1 (rating 3 of 3): The first step in the mechanism is the deprotonation of the alpha-amino group of the glutamate by Asp165, acting as general base, which occurs with subsequent hydride transfer to the Si face of the NAD+ and leads to the production of an iminoglutarate intermediate. The next step is the attack of a water molecule on the iminoglutarate intermediate is enhanced byLys125 acting as a general base via a hydrogen bond. During the generation of the carbinolamine intermediate and its subsequent collapse to the 2-oxoacid, Asp165 is crucial for the transfer of the proton to and from the substrate. Finally the loss of a proton from Lys125 and Asp165 ends the catalytic cycle.
Step 1. Asp165 acts as a general base to deprotonate the amine group of the substrate. This occurs with subsequent hydride transfer to the Si face of NAD+ and leads to the formation of an iminoglutamate intermediate.
Step 2. Lys125 activates a water molecule for nucleophilic attack on the imine intermediate. Asp165 transfers a proton to the developing amine.
Step 3. Asp165 abstracts a proton from the hydroxyl group of the carbinolamine intermediate. The intermediate collapses and ammonia is eliminated.
Step 4. In an inferred step Asp165 and Lys125 are deprotonated to regenerate the active site.
Chemical components: bimolecular nucleophilic addition, elimination (not covered by the Ingold mechanisms), inferred reaction step, overall product formed, hydride transfer, aromatic bimolecular nucleophilic addition, deamination, cofactor used, overall reactant used, intermediate formation, proton transfer
References: Conformational Flexibility in Glutamate Dehydrogenase (PMID:8263917); The catalytic role of aspartate in the active site of glutamate dehydrogenase (PMID:8037659)
